# STRADA
Type: protein
Organism: Homo sapiens
Identifier: Q7RTN6
Protein name: STE20-related kinase adapter protein alpha

Curated causal relations that act on it:
STK11 (Serine/threonine-protein kinase STK11) up-regulates the activity of STRADA by phosphorylation at Thr419 (SGIFGLVtNLEELEV), Thr329 (GLSDSLTtSTPRPSN).
  Evidence (PMID 12805220; Homo sapiens, HEK-293 cell): Endogenous LKB1 and STRAD form a complex in which STRAD activates LKB1, resulting in phosphorylation of both partners.LKB1 phosphorylates STRAD at Thr329 and Thr419